Pathway: L-alanine degradation via transaminase pathway
Organism: Schizosaccharomyces pombe (strain 972 / ATCC 24843) (Fission yeast)

Class: Amino-acid degradation

Sub-pathway: pyruvate from L-alanine
Step 1 of 1: Putative alanine aminotransferase, gene alt1, UniProt Q10334, EC 2.6.1.2
  L-alanine + 2-oxoglutarate <=> pyruvate + L-glutamate [RHEA:19453]
  Cofactors: pyridoxal 5'-phosphate
  Location: Cytoplasm. Mitochondrion
  Evidence for the pathway: by similarity
